# LRG1
Organism: Homo sapiens
Identifier: P02750
Protein name: Leucine-rich alpha-2-glycoprotein

Regulation collected from pathway and interaction resources:
CEBPE (CCAAT/enhancer-binding protein epsilon) induces transcription of LRG1 [ExTRI, NTNU.Curated; PMID 18272588]
E2F4 (Transcription factor E2F4) regulates transcription of LRG1 [HTRIdb; PMID 17531812]
SPI1 (Transcription factor PU.1) induces transcription of LRG1 [ExTRI, NTNU.Curated; PMID 18272588]
hsa-miR-335 targets the mRNA of LRG1 [miRTarBase; PMID 22382496]

Intercellular roles and location: ecm, extracellular, intracellular, ligand regulator, secreted